MNXR189014: 2-oxoisovalerate ferredoxin reductase

Reaction: 2-methylpropanoyl-CoA (MNXM1104531) + CO2 (MNXM13) + 2 Ferredoxin (reduced) 2[4Fe-4S] (MNXM96998) = CoA (MNXM727276) + 3-methyl-2-oxobutanoate (MNXM732866) + 2 Ferredoxin (oxidized) 2[4Fe-4S] (MNXM96997)
Not balanced or not checked.
Compounds:
- 2-methylpropanoyl-CoA (MNXM1104531; chebi:57338), C25H38N7O17P3S, charge -4, SMILES CC(C)C(=O)SCCNC(=O)CCNC(=O)[C@H](O)C(C)(C)COP(=O)([O-])OP(=O)([O-])OC[C@H]1O[C@@H](N2C=NC3=C2N=CN=C3N)[C@H](O)[C@@H]1OP(=O)([O-])[O-]
- CO2 (MNXM13; chebi:16526), CO2, charge 0, SMILES O=C=O
- Ferredoxin (reduced) 2[4Fe-4S] (MNXM96998; biggM:fdred)
- CoA (MNXM727276; chebi:57287), C21H32N7O16P3S, charge -4, SMILES CC(C)(COP(=O)([O-])OP(=O)([O-])OC[C@H]1O[C@@H](N2C=NC3=C2N=CN=C3N)[C@H](O)[C@@H]1OP(=O)([O-])[O-])[C@@H](O)C(=O)NCCC(=O)NCCS
- 3-methyl-2-oxobutanoate (MNXM732866; chebi:11851), C5H7O3, charge -1, SMILES CC(C)C(=O)C(=O)[O-]
- Ferredoxin (oxidized) 2[4Fe-4S] (MNXM96997; biggM:fdox)

The same reaction in each source database:
- BiGG VOR: CO2 CO2 + H+ + Isobutyryl-CoA + 2 Ferredoxin (reduced) 2[4Fe-4S] = 3-Methyl-2-oxobutanoate + Coenzyme A + 2 Ferredoxin (oxidized) 2[4Fe-4S]
- ModelSEED rxn10618 (2-oxoisovalerate ferredoxin reductase; VOR): CoA + 3-Methyl-2-oxobutanoate + 2 ferredoxin (oxidized) 2[4Fe-4S] = CO2 + H+ + Isobutyryl-CoA + 2 ferredoxin (reduced) 2[4Fe-4S]
